cyclohexyl-(2-(3,5-dimethylpyrazol-1-yl)-6-methylpyrimidin-4-yl)amine
Rattus norvegicus, Comparative Toxicogenomics Database, MeSH C552889

Cyclohexyl-(2-(3,5-dimethylpyrazol-1-yl)-6-methylpyrimidin-4-yl)amine results in increased activity of protein:
- Kcnn2, Kcnn3 (PMID 17486140)
